Organism: Homo sapiens

Regulation collected from pathway and interaction resources:
- AR (Androgen receptor) regulates transcription of [this gene product] [HTRIdb; PMID 20610535]

Intercellular roles and location: cell surface, intracellular, plasma membrane, plasma membrane transmembrane, secreted, transmembrane, transmembrane predicted

Target: KIAA0319
Identifier: Q5VV43
Protein name: Dyslexia-associated protein KIAA0319